An enzyme

Name of this enzyme: Transferred to 1.13.11.3
EC 1.13.1.3
Class: Oxidoreductases > Acting on single donors with incorporation of molecular oxygen (oxygenases)

Comment:
Transferred entry: Now EC 1.13.11.3, protocatechuate 3,4-dioxygenase

History:
EC 1.13.1.3 created 1961 as EC 1.99.2.3, transferred 1965 to EC 1.13.1.3, deleted 1972
